L-arginine degradation via ADI pathway in Metamycoplasma arthritidis (strain 158L3-1) (Mycoplasma arthritidis)

Class: Amino-acid degradation

Sub-pathway: carbamoyl phosphate from L-arginine
Step 1 of 2: Arginine deiminase, gene arcA (MARTH_orf873), UniProt B3PNI8, EC 3.5.3.6
  L-arginine + H2O = L-citrulline + NH4(+) [RHEA:19597]
  Location: Cytoplasm
  Evidence for the pathway: by sequence model
